SMC5: pathway-derived functional interactions
Reactome functional interaction network. Organism: Homo sapiens.

SMC5 acts on [catalysis] RAD21, SMC1A, SMC3, STAG1, STAG2, SUMO1, UBE2I.
SMC5 is functionally linked, without direction, to [same complex] EID3, NSMCE1, NSMCE2, NSMCE3, NSMCE4A, SMC6.